Pathway figure: Schematic diagram of the mechanisms through which norcantharidin (NCTD) reverses cisplatin resistance and inhibits the epithelial mesenchymal transition of human cisplatin-resistant lung cancer cells via regulating the YAP pathway
Paper: Norcantharidin reverses cisplatin resistance and inhibits the epithelial mesenchymal transition of human non-small lung cancer cells by regulating the YAP pathway. Dan Jin, et al. Oncol Rep. 2018 Aug;40(2):609-620. PMC6072289, F7
Possible Homo sapiens genes, matched automatically to the figure's text: YY1AP1, TIMM8A

Caption: Schematic diagram of the mechanisms through which norcantharidin (NCTD) reverses cisplatin resistance and inhibits the epithelial mesenchymal transition of human cisplatin-resistant lung cancer cells via regulating the YAP pathway. NCTD may thus be an effective compound which may be used to reverse the resistance of human lung cancers to DDP by inhibiting YAP-induced anti-apoptotic effects, epithelial-mesenchymal transition (EMT), and proliferation and invasiveness.
